aanat2 (ZFIN:ZDB-GENE-991019-6)
Organism: Danio rerio
Type: Gene Ontology causal activity model

Annotated activities:
- aanat2 has acetyltransferase activity [direct assay: PMID 10499549]
- aanat2 acts causally upstream of or within photoperiodism [expression pattern: PMID 12622837]
- aanat2 acts causally upstream of or within response to light stimulus [genetic interaction: PMID 15657039]
- aanat2 acts causally upstream of or within neutrophil chemotaxis [mutant phenotype: PMID 28680128]
- aanat2 acts causally upstream of or within circadian rhythm [direct assay: PMID 16497800]
- aanat2 acts causally upstream of or within positive regulation of circadian sleep/wake cycle, sleep [mutant phenotype: PMID 25754820]